Phospholipid metabolism in Staphylococcus aureus (strain Mu3 / ATCC 700698)

Class: Lipid metabolism

Member: Phosphate acyltransferase, gene plsX (SAHV_1219), UniProt A7X1J3, EC 2.3.1.274
  a fatty acyl-[ACP] + phosphate = an acyl phosphate + holo-[ACP] [RHEA:42292]
  Location: Cytoplasm
  Function: Catalyzes the reversible formation of acyl-phosphate (acyl-PO(4)) from acyl-[acyl-carrier-protein] (acyl-ACP). This enzyme utilizes acyl-ACP as fatty acyl donor, but not acyl-CoA.
  Evidence for the pathway: by sequence model
Member: Glycerol-3-phosphate acyltransferase, gene plsY (SAHV_1341), UniProt A7X211, EC 2.3.1.275
  an acyl phosphate + sn-glycerol 3-phosphate = a 1-acyl-sn-glycero-3-phosphate + phosphate [RHEA:34075]
  Location: Cell membrane; Multi-pass membrane protein
  Function: Catalyzes the transfer of an acyl group from acyl-phosphate (acyl-PO(4)) to glycerol-3-phosphate (G3P) to form lysophosphatidic acid (LPA). This enzyme utilizes acyl-phosphate as fatty acyl donor, but not acyl-CoA or acyl-ACP.
  Evidence for the pathway: by sequence model
